Aspscr1 (MGI:MGI:1916188)
GO-CAM causal activity model. Organism: Mus musculus.

Annotated activities:
- Aspscr1 acts causally upstream of or within regulation of D-glucose import across plasma membrane [PMID 14562105]
- Aspscr1 acts causally upstream of or within intracellular protein transport [PMID 14562105]
- Aspscr1 acts causally upstream of or within glucose homeostasis [PMID 14562105]
- Aspscr1 has protein binding [PMID 14562105]
Other statements:
- Aspscr1 (located in cytoplasmic side of plasma membrane) [PMID 14562105]
- Aspscr1 (located in cytosol) [PMID 14562105]
- Aspscr1 (located in perinuclear region of cytoplasm) [PMID 14562105]
- Aspscr1 (located in vesicle membrane) [PMID 14562105]